Organism: Homo sapiens
Assembly: Heterohexamer

Components:
- RBX1 (E3 ubiquitin-protein ligase RBX1, UniProt P62877), 2 copies
- CUL3 (Cullin-3, UniProt Q13618), 2 copies
- KLHL38 (Kelch-like protein 38, UniProt Q2WGJ6), 2 copies

EC: 2.3.2.32
Reactome: R-HSA-976101
Evidence: biological system reconstruction evidence based on inference from background scientific knowledge used in manual assertion (ECO:0005547)
References: PMID 35580799, PMID 24959344, PMID 29249570, PMID 33977871

Complex: CRL3 E3 ubiquitin ligase complex, KLHL38 variant
Complex Portal accession: CPX-8242
Also called: BCR E3 ubiquitin ligase complex, KLHL38 variant; CRL3-KLHL38 complex

E3 ubiquitin ligase which catalyzes the transfer of ubiquitin from an E2 enzyme to a substrate bound to a substrate receptor by promoting the formation of an isopeptide bond between the Ub carboxy-terminus and specific lysine side chains on the substrate. CRL3-KLHL38 target proteins include BECN1 (Q14457) a component of the phosphatidylinositol 3-kinase complex, class III (CPX-73/CPX-74) which plays a key role in initiation and maturation of autophagosomes.

Properties: The cullin protein (CUL3) acts as an assembly factor that provides a scaffold for assembly of a RING box-domain protein (RBX1) and a BTB (Bric-a-brac, Tramtrack, and Broad) domain-containing proteins as substrate receptor. The BTB adaptor domain dimerizes and recruits two CUL3 subunits into the CRL3 complex via an 8 amino acid N-terminal extension sequence of CUL3 which enables binding to the 3-box, a two-helix extension of the BTB domain, in a hydrophobic groove centrally located between the BTB and BACK domains of the adaptor. The BTB-containing proteins typically host a second protein-protein interaction domain, so that a single subunit functions as both adaptor and substrate-recognition module.

Gene Ontology: Cul3-RING ubiquitin ligase complex (GO:0031463); proteasome-mediated ubiquitin-dependent protein catabolic process (GO:0043161); ubiquitin protein ligase activity (GO:0061630); ubiquitin binding (GO:0043130)